Organism: Homo sapiens

Regulation collected from pathway and interaction resources:
- FOXP3 (Forkhead box protein P3) regulates transcription of [this gene product] [HTRIdb; PMID 20554955]
- Binding partners, no direction known: POLB [HINT, IntAct; PMID 25910212, 25416956, 31515488]

Intercellular roles and location: intracellular, receptor

Target: TPP2
Identifier: P29144
Protein name: Tripeptidyl-peptidase 2